Compound: 3-Oxo-3-ureidopropanoate
KEGG compound C15607
Also called: Malonuric acid

Properties:
- Formula: C4H6N2O4
- Exact mass: 146.0328
- Mol weight: 146.10

Reactions:
- Barbiturate + H2O <=> 3-Oxo-3-ureidopropanoate (R02139, EC 3.5.2.1)
- 3-Oxo-3-ureidopropanoate + H2O <=> Malonate + Urea (R07629, EC 3.5.1.95)

Pathways:
- Pyrimidine metabolism (map00240)
- Metabolic pathways (map01100)

Cross-references:
- PubChem: 47204992
- ChEBI: 49049
- J-GLOBAL: J657.734B
